STK16
Type: protein
Organism: Homo sapiens
Identifier: O75716
Protein name: Serine/threonine-protein kinase 16

Targets:
STK16 acts, with unknown effect, on DRG1 by phosphorylation at Thr100. PMID 18184589
STK16 acts, with unknown effect, on STK16 by phosphorylation at Tyr198, Thr185, Ser197. PMID 18184589